Category: Many tissues
Organism: Homo sapiens
Source: UniProt tissue, tissue

Members (61):
- ACVR1B, AKR1B10, AKR1C3, ALDH1A3, AOC2, CAPN5, CAPS2, CD99L2, CDH19, CHD1, CYB561, DELEC1, DMPK, DNALI1, EPB41L4A, EZH2, FPGT, GABRE, GNRHR2, GPR39, HTR3C, IFRD2, IFT122, IFT57, INHA, ITGBL1, LMX1A, LOXL2, LOXL4, LRRC70, MSL3, MTMR9, MTSS1, MYO1D, NME6, OCIAD1, PDK2, PRDM4, PRKCI, RAMP1, RIT1, RLIM, RNF4, RORC, RPS6KA3, SAR1B, SERPINB12, SLC12A2, SLC25A39, SLC2A3
- SPTBN5, SVIL, THG1L, TLN1, TMIE, TMPO, TMPRSS3, TPSG1, UBXN4, UGT2B15, VWA5A